Pathway figure: A model for Norrin-mediated Fz4 receptor activation
Paper: Structure and function of Norrin in assembly and activation of a Frizzled 4–Lrp5/6 complex. Jiyuan Ke, et al. Genes Dev. 2013 Nov 1;27(21):2305-2319. PMC3828517, F7
Candidate Homo sapiens genes, from OCR of the figure and alias matching: LRP5, NDP, DLX4, LRP6, IGFBP4, TSPAN12

Caption: A model for Norrin-mediated Fz4 receptor activation. In the absence of Norrin, both Fz4 and Tspan12 form homodimers or oligomers. The interaction of Fz4 with Tspan12 brings Fz4 into tetraspanin-enriched microdomains on the cell membrane. A Norrin dimer binds to an Fz4 dimer with high affinity. Simultaneously, Norrin also binds to Lrp5/6 BP1 and BP2 domains through its two edges (1) or, alternatively, predominantly to the Lrp5/6 BP1 domain (2). In the first binding mode, Norrin binds to one Lrp5/6 molecule, whereas in the second binding mode, Norrin can bind up to two Lrp5/6 molecules. The interaction of Norrin with Fz4 and Lrp5/6 brings their C-terminal tails closer for interaction and activation of the downstream β-catenin signaling pathway.
